Automatic matches of the figure's words to Homo sapiens gene names (unchecked): IGFBP5, MMP1, MMP20, IGFBP7, MMP28, MMP3, MMP23B, IGFBP4, TIMP1, MMP14, IGFBP6, MMP25, IGFBP3, TP53, MMP15, MMP2, MMP27, IGFBP1, IGF1R, IGF2, IGFBP2, MMP19, MMP21, MMP10, MMP17, MMP9, MMP8, MMP13, MMP7, MMP24, MMP12, MMP16, MMP11

Caption: The molecular mechanism underlying TIMP-1–mediated suppression of hepatocarcinogenesis. The schematic highlights the molecular events that were examined here to uncover the mechanism of TIMP-1–mediated inhibition of hepatocyte proliferation. The primary event in the pathway between TAg-induced IGF-II reactivation and hepatocyte proliferation affected by TIMP-1 overexpression was an increase in IGFBP-3 levels, due to the inhibition of MMP-mediated proteolysis of IGFBP-3 by TIMP-1. The direct result of increased IGFBP-3 levels was decreased dissociable IGF-II levels concomitant with decreased signaling through the IGF-IR and decreased hepatocyte proliferation.
Paper: Insulin-like Growth Factor II Signaling in Neoplastic Proliferation Is Blocked by Transgenic Expression of the Metalloproteinase Inhibitor Timp-1. David C. Martin, et al. J Cell Biol. 1999 Aug 23;146(4):881-892. PMC2156132, F6
Pathway figure: Molecular mechanism underlying TIMP-1–mediated suppression of hepatocarcinogenesis
